Schematic diagram showing the synthesis of the amino acids of the Asp-family pathway and their catabolism by the TCA cycle
The role of photosynthesis and amino acid metabolism in the energy status during seed development. Gad Galili, et al. Front Plant Sci. 2014;5:447. PMC4153028, F1

Schematic diagram showing the synthesis of the amino acids of the Asp-family pathway and their catabolism by the TCA cycle. The mitochondrial enzymatic complex is highlighted by a black box. Abbreviations: 2-OG, 2-oxoglutarate; ASD, aspartic semialdehyde dehydrogenase; CGS, cystathionine gamma synthase; D2HGDH, 2-D-hydroxyglutarate dehydrogenase; DHDP, dihydrodipicolinate; DHDPS, dihydrodipicolinate synthase; IVDH, isovaleryl-CoA dehydrogenase; LKR/SDH, lysine ketoglutarate reductase/saccharopine dehydrogenase; OPH, O- phospho_L_homoserine; TS, Thr synthase. Arrows with two crossed lines represent several enzymatic reactions.
